# GabR regulon

Organism: Psychromonas ingrahamii 37
Source: RegPrecise 3
Regulator type: Transcription factor
Size: 1 genes in 1 operons
Method: comparative genomics reconstruction; positions are relative to the first gene's start codon

Regulated operons:
Operon gabR
  Site: GTGGTTGT-(7)-AGTACCAA-(15)-GGGGCCAA at -46 (score 14.7)
  gabR (Ping_0569): Transcriptional regulator of gamma-aminobutyrat utilization, GntR family

Biological process: Gamma-aminobutyrate utilization
Effector: Gamma-aminobutyric acid
Regulator family: GntR/MocR
Regulator locus tag: Ping_0569
Regulog: GabR - Psychromonadaceae/Aeromonadales
